# Trimipramine Drug Metabolism Action Pathway (PW144838)

Organism: Homo sapiens
Category: Drug Action

## Compounds and other labels in the diagram
Trimipramine